# HBB (hemoglobin subunit beta)

Organism: Homo sapiens
Source: CollecTRI2
Regulator class: other regulator or complex
Content: signed links from curated resources and from text mining of abstracts (ExTRI2); counts in brackets are statements of an increase or a decrease

Activated targets (1):
- TNF (tumor necrosis factor): SIGNOR (2 up, 0 down); PMID 11901318
